MNXR143710: 6-deoxocastasterone,NADPH---hemoprotein reductase:oxygen oxidoreductase (brassinolide-forming)

Reaction: 3 [Reduced NADPH---hemoprotein reductase] + 6-Deoxocastasterone + 3 O2 = 3 [Oxidized NADPH---hemoprotein reductase] + brassinolide + 4 H2O
Not balanced or not checked.
Compounds:
- [Reduced NADPH---hemoprotein reductase] (MNXM728239; keggC:C03024)
- 6-Deoxocastasterone (MNXM735211; keggC:C15802), C28H50O4, charge 0, SMILES CC(C)[C@H](C)[C@@H](O)[C@H](O)[C@@H](C)[C@H]1CCC2[C@@H]3CC[C@H]4C[C@H](O)[C@H](O)C[C@]4(C)[C@H]3CC[C@@]21C
- O2 (MNXM735438; chebi:15379), O2, charge 0, SMILES O=O
- [Oxidized NADPH---hemoprotein reductase] (MNXM729103; keggC:C03161)
- brassinolide (MNXM739698; chebi:28277), C28H48O6, charge 0, SMILES CC(C)[C@H](C)[C@@H](O)[C@H](O)[C@@H](C)[C@H]1CC[C@H]2[C@@H]3COC(=O)[C@H]4C[C@H](O)[C@H](O)C[C@]4(C)[C@H]3CC[C@]12C
- H2O (WATER; mnx:WATER), H2O, charge 0, SMILES [H]O[H]
EC numbers: 1.14.-.-

The same reaction in each source database:
- KEGG R10682 (6-deoxocastasterone,NADPH---hemoprotein reductase:oxygen oxidoreductase (brassinolide-forming)): 6-Deoxocastasterone + 3 Oxygen + 3 [Reduced NADPH---hemoprotein reductase] <=> Brassinolide + 4 H2O + 3 [Oxidized NADPH---hemoprotein reductase]
